Reaction: dodecanoyl-CoA + oxaloacetate + H2O = (2S,3S)-2-hydroxytridecane-1,2,3-tricarboxylate + H(+) + CoA
Mass and charge balanced.
Compounds:
- dodecanoyl-CoA (MNXM1092909; chebi:57375), C33H54N7O17P3S, charge -4, SMILES CCCCCCCCCCCC(=O)SCCNC(=O)CCNC(=O)[C@H](O)C(C)(C)COP(=O)([O-])OP(=O)([O-])OC[C@H]1O[C@@H](N2C=NC3=C2N=CN=C3N)[C@H](O)[C@@H]1OP(=O)([O-])[O-]
- oxaloacetate (MNXM46; chebi:16452), C4H2O5, charge -2, SMILES O=C([O-])CC(=O)C(=O)[O-]
- H2O (WATER; mnx:WATER), H2O, charge 0, SMILES [H]O[H]
- (2S,3S)-2-hydroxytridecane-1,2,3-tricarboxylate (MNXM1371702; metacycM:HYDROXYTRIDECANE-ETCETERA-TRICARBOXYLATE), C16H25O7, charge -3, SMILES CCCCCCCCCC[C@H](C(=O)[O-])[C@](O)(CC(=O)[O-])C(=O)[O-]
- H(+) (MNXM1; mnx:PROTON), H, charge 1, SMILES [H+]
- CoA (MNXM727276; chebi:57287), C21H32N7O16P3S, charge -4, SMILES CC(C)(COP(=O)([O-])OP(=O)([O-])OC[C@H]1O[C@@H](N2C=NC3=C2N=CN=C3N)[C@H](O)[C@@H]1OP(=O)([O-])[O-])[C@@H](O)C(=O)NCCC(=O)NCCS

The same reaction in each source database:
- MetaCyc: oxaloacetate + H2O + lauroyl-CoA = H+ + (2S,3S)-2-hydroxytridecane-1,2,3-tricarboxylate + coenzyme A

Names: decylcitrate synthase
EC numbers: 2.3.3.2 (decylcitrate synthase)
Source identifiers: MetaCyc DECYLCITRATE-SYNTHASE-RXN
MetaNetX MNXR197892
